Causal activity model. Organism: Danio rerio.

1. activity of elp3 [PMID 32023806]
   is causally upstream of or within somite development [PMID 32023806]

Gene products: elp3

Model: enabled by elp3 Drer